Organism: Lactobacillus brevis ATCC 367
Source: RegPrecise 3
Regulator type: Transcription factor
Regulation mode: repressor
Size: 3 genes in 3 operons
Method: comparative genomics reconstruction; positions are relative to the first gene's start codon

Regulated operons:
- rbsP. Site: GATGTAAAACGTTTTACGAT at -48 (score 5.2). Genes: rbsP (LVIS_1588): Predicted ribose permease.
- rbsD. Site: TAAGTAAATCGATTTACGCA at -125 (score 5). Genes: rbsD (LVIS_1589): D-ribose pyranase (D-ribose mutarotase) (EC 5.5.1.n1).
- rbsK. Site: TACGTAAAACGTTTTACAAA at -50 (score 6.5). Genes: rbsK (LVIS_1421): Ribokinase (EC 2.7.1.15).

Regulon: RbsR regulon
Biological process: Ribose utilization
Effector: Ribose
Regulator family: LacI
Regulator locus tag: LVIS_1422
Regulog: RbsR - Lactobacillaceae
